Bnip2 (MGI:MGI:109327)
GO-CAM causal activity model. Organism: Mus musculus.

Annotated activities:
- Bnip2 acts causally upstream of or within striated muscle cell differentiation [genetic interaction: PMID 20160094]
- Bnip2 acts causally upstream of or within centrosome cycle (occurs in blastoderm cell) [mutant phenotype: PMID 19117032]
- Bnip2 acts causally upstream of or within apoptotic process [sequence orthology: PMID 7954800]
- Bnip2 acts causally upstream of or within blastocyst development [mutant phenotype: PMID 19117032]
- Bnip2 acts causally upstream of or within positive regulation of small GTPase mediated signal transduction [mutant phenotype: PMID 19244314]
- Bnip2 acts causally upstream of or within positive regulation of MAPK cascade [genetic interaction: PMID 20160094]
- Bnip2 acts causally upstream of or within positive regulation of neuron differentiation [mutant phenotype: PMID 19244314]
Other statements:
- Bnip2 (located in centriole (part of blastoderm cell)) [direct assay: PMID 19117032]
- Bnip2 (located in cytoplasm) [sequence orthology: GO_REF:0000008]
- Bnip2 (located in spindle pole centrosome (part of blastoderm cell)) [direct assay: PMID 19117032]